Organism: Homo sapiens

Complexes listed under this subunit:
WHRN, [this subunit] [PDB; PDB:6kz1]

Subunit: MYO15A